A compound

## Properties
  Formula: C17H22O5
  Exact mass: 306.1467
  Mol weight: 306.35

## Classification
  Phytochemical compounds > Terpenoids > Sesquiterpenoids (C15) > Guaianolide

Name of this compound: Gaillardin
KEGG compound C09455

## Cross-references
  CAS: 14682-46-3
  PubChem: 11646
  KNApSAcK: C00003288
  NIKKAJI: J16.142J
